Equation: 3,4-dihydroxyphenylacetate + O2 = 2-hydroxy-5-carboxymethylmuconate semialdehyde + H(+)
Left side:
- 3,4-dihydroxyphenylacetate [(3,4-dihydroxyphenyl)acetate]: CHEBI:17612; formula C8H7O4, charge -1; SMILES O=C([O-])Cc1ccc(O)c(O)c1
- O2 [dioxygen]: CHEBI:15379; formula O2, charge 0; SMILES O=O
Right side:
- 2-hydroxy-5-carboxymethylmuconate semialdehyde [5-formyl-2-hydroxyhepta-2,4-dienedioate]: CHEBI:58030; formula C8H6O6, charge -2; SMILES O=C/C(=C\C=C(/O)C(=O)[O-])CC(=O)[O-]
- H(+) [hydron]: CHEBI:15378; formula H, charge 1; SMILES [H+]
Reaction SMILES (left to right): O=C([O-])CC1=CC(O)=C(O)C=C1.O=O>>[H]C(=O)/C(=C\C=C(/O)C(=O)[O-])CC(=O)[O-].[H+]
Status: approved, chemically balanced.

Enzymes curated in Swiss-Prot (1 proteins, 1 organisms):
- Escherichia coli: hpcB (Q05353)

Literature: PMID:588248, PMID:14263147, PMID:6895079

Enzyme classification: EC 1.13.11.15, 3,4-dihydroxyphenylacetate 2,3-dioxygenase
Gene Ontology function: GO:0008687 3,4-dihydroxyphenylacetate 2,3-dioxygenase activity
Cross-references: MetaCyc 1.13.11.15-RXN; KEGG R03303
Rhea entry RHEA:15633.
